Soluble aldose sugar dehydrogenase yliI (yliI, b0837, UniProt P75804); also called Asd

Organism: Escherichia coli K-12 MG1655
EC: 1.1.5.-
General function: Involved in oxidoreductase activity, acting on the CH-OH group of donors, quinone or similar compound as acceptor
Specific function: Aldose sugar dehydrogenase with broad substrate specificity. The physiological substrate is unknown. Can oxidize glucose to gluconolactone. Can also utilize D-arabinose, L- arabinose and 2-deoxy-glucose. Has higher activity towards oligomeric sugars, such as maltose, maltotriose or cellobiose. It may function to input sugar-derived electrons into the respiratory network

Metabolites
D-Glucose; Gluconic acid; Hydrogen ion; Ubiquinol-8; Ubiquinone-8; Water

Gene Ontology
Function: binding; catalytic activity; cofactor binding; oxidoreductase activity; oxidoreductase activity, acting on CH-OH group of donors; oxidoreductase activity, acting on the CH-OH group of donors, quinone or similar compound as acceptor; quinone binding
Process: carbohydrate metabolic process; metabolic process; primary metabolic process

References
PMID 9278503, PMID 16738553, PMID 8905232, PMID 16864586